MNXR96096: Aspartate intake by system ASCT-1 transporter

Reaction: L-proline (MNXM114) [side 1] + L-aspartate (MNXM1364497) [side 2] + Na(+) (MNXM27) [side 2] = L-proline (MNXM114) [side 2] + L-aspartate (MNXM1364497) [side 1] + Na(+) (MNXM27) [side 1]
Mass and charge balanced. Transport between compartments.

The same reaction in each source database:
- BiGG ASPPROASCT1 (Aspartate intake by system ASCT-1 transporter): L-Aspartate [cytosol] + Sodium [cytosol] + L-Proline [extracellular] = L-Proline [cytosol] + L-Aspartate [extracellular] + Sodium [extracellular]
- VMH ASPPROASCT1: Sodium [extracellular] + L-aspartate [extracellular] + L-proline [cytosol] => Sodium [cytosol] + L-aspartate [cytosol] + L-proline [extracellular]
